References for The Novel Acetylcholine Receptor Chaperone (NACHO) Family (TC 8.A.179)
============================================================

Deshpande, A., R.M. Vinayakamoorthy, B.K. Garg, J.P. Thummapudi, G. Oza, K. Adhikari, A. Agarwal, P. Dalvi, S. Iyer, S. Thulasi Raman, V. Ramesh, A. Rameshbabu, A. Rezvaya, S. Sukumaran, S. Swaminathan, B. Tilak, Z. Wang, P.V. Tran, and R.H. Loring. (2020). Why Does Knocking Out NACHO, But Not RIC3, Completely Block Expression of α7 Nicotinic Receptors in Mouse Brain? Biomolecules 10:.
Gu, S., J.A. Matta, B. Lord, A.W. Harrington, S.W. Sutton, W.B. Davini, and D.S. Bredt. (2016). Brain α7 Nicotinic Acetylcholine Receptor Assembly Requires NACHO. Neuron. 89: 948-955.
Hoffman, J.L., S. Faccidomo, B.L. Saunders, S.M. Taylor, M. Kim, and C.W. Hodge. (2021). Inhibition of AMPA receptors (AMPARs) containing transmembrane AMPAR regulatory protein γ-8 with JNJ-55511118 shows preclinical efficacy in reducing chronic repetitive alcohol self-administration. Alcohol Clin Exp Res 45: 1424-1435.
Kweon, H.J., S. Gu, E. Witham, M. Dhara, H. Yu, E.D. Mandon, A. Jawhari, and D.S. Bredt. (2020). NACHO Engages N-Glycosylation ER Chaperone Pathways for α7 Nicotinic Receptor Assembly. Cell Rep 32: 108025.
Loring, R.H. (2022). Speculation on How RIC-3 and Other Chaperones Facilitate α7 Nicotinic Receptor Folding and Assembly. Molecules 27:.
Ma, X., M. Li, G. Lu, R. Wang, Y. Wei, Y. Guo, Y. Yu, and C. Jiang. (2021). Anti-inflammation of epicatechin mediated by TMEM35A and TMPO in bovine mammary epithelial cell line cells and mouse mammary gland. J Dairy Sci 104: 12925-12938.
Matta, J.A., S. Gu, W.B. Davini, B. Lord, E.R. Siuda, A.W. Harrington, and D.S. Bredt. (2017). NACHO Mediates Nicotinic Acetylcholine Receptor Function throughout the Brain. Cell Rep 19: 688-696.
Mazzaferro, S., S.T. Whiteman, C. Alcaino, A. Beyder, and S.M. Sine. (2021). NACHO and 14-3-3 promote expression of distinct subunit stoichiometries of the α4β2 acetylcholine receptor. Cell Mol Life Sci 78: 1565-1575.
Rex, E.B., N. Shukla, S. Gu, D. Bredt, and D. DiSepio. (2017). A Genome-Wide Arrayed cDNA Screen to Identify Functional Modulators of α7 Nicotinic Acetylcholine Receptors. SLAS Discov 22: 155-165.